OptFlux repository model iTO977: genome-scale metabolic model of Saccharomyces cerevisiae S288C

The model has 1562 reactions, 1213 metabolites and 961 genes. Metabolites by compartment: cytoplasm 737, mitochondrion 233, extracellular 156, peroxisome 87.

Subsystems (reactions, genes):
- Exchange reactions: 269, 0
- Transport, extracellular: 133, 86
- Fatty acid biosynthesis: 72, 19
- Transport, mitochondrial: 70, 22
- Salvage pathways: 62, 20
- Cytosolic fatty acid synthesis: 47, 6
- Phenylalanine, tyrosine, and tryptophan biosynthesis (aromatic amino acids): 46, 28
- Fatty acid degradation: 43, 5
- Phospholipid biosynthesis: 39, 44
- tRNA synthesis: 34, 39
- Sterol biosynthesis: 32, 26
- Pyrimidine metabolism: 29, 25
- Purine metabolism: 29, 24
- Transport, Extracellular: 26, 17
- Sphingoglycolipid metabolism: 26, 23
- Transport, Peroxisomal: 25, 4
- Glycolysis / Gluconeogenesis: 22, 27
- Glycine, serine, and threonine metabolism: 21, 19
- Arginine metabolism: 18, 18
- Mitochondrial type II fatty acid synthase: 18, 5
- Complex Alcohol Metabolism: 17, 9
- Glutamate metabolism (aminosugars metabolism): 17, 16
- Oxidative phosphorylation: 17, 70
- Folate metabolism: 16, 9
- Branched chain amino acid metabolism (valine, leucine, and isoleucine): 16, 9
- Pantothenate and CoA metabolism: 16, 13
- Galactose metabolism: 15, 14
- Lipid-linked oligosaccharide biosynthesis: 14, 12
- Glycerol metabolism (glycerolipid metabolism): 14, 17
- Citrate cycle (TCA cycle): 13, 15
- Nucleotide Salvage Pathway: 13, 5
- NAD biosynthesis: 12, 8
- Pyruvate metabolism: 12, 20
- Thiamine (vitamin B1) metabolism: 11, 5
- Other: 11, 6
- Nicotinic acid synthesis from TRP: 11, 9
- Quinone biosynthesis: 11, 20
- Pentose phosphate pathway: 11, 16
- Riboflavin metabolism: 11, 8
- Methionine metabolism: 10, 9
- Cysteine metabolism: 10, 9
- Pyridoxine (vitamin B6) metabolism: 10, 5
- Alanine and aspartate metabolism: 9, 10
- Lysine metabolism: 9, 6
- Histidine metabolism: 9, 7
- Porphyrin metabolism: 9, 9
- Proline biosynthesis: 9, 4
- One carbon pool by folate: 8, 5
- glycosylphosphatidylinositol (GPI) biosynthesis: 8, 15
- Anaplerotic reactions: 7, 8
- Glutathione metabolism: 7, 10
- Alternate Carbon Metabolism: 7, 10
- NAD Biosynthesis: 6, 7
- Riboflavin Metabolism: 6, 5
- Fructose and mannose metabolism: 6, 6
- Histidine biosynthesis: 6, 13
- Cysteine and methionine metabolism: 5, 8
- Tyrosine, Tryptophan, and Phenylalanine Metabolism: 5, 6
- Pantothenate and CoA Biosynthesis: 5, 3
- Transport, Mitochondrial: 5, 4
- Metabolism of other sugars: 4, 4
- Trehalose metabolism: 4, 7
- Glycoprotein metabolism: 4, 16
- Phospholipid Biosynthesis: 4, 2
- Methionine Metabolism: 3, 3
- Folate Metabolism: 3, 7
- Sterol Metabolism: 3, 5
- Reactions with no subsystem: 3, 6
- Nitrogen metabolism: 3, 4
- Porphyrin and Chlorophyll Metabolism: 3, 4
- Phospholipid Metabolism: 3, 3
- Glyoxalate and dicarboxylate metabolism: 3, 3
- Citric Acid Cycle: 2, 3
- Proteins, peptides and amino acids metabolism: 2, 3
- N-Glycan biosynthesis: 2, 2
- Glutamate metabolism: 2, 2
- Arginine and Proline Metabolism: 2, 2
- Thiamine Metabolism: 2, 1
- Glycogen metabolism: 2, 6
- Starch and sucrose metabolism: 2, 12
- Aminosugars metabolism: 2, 4
- Glycerol phosphate shuttle: 2, 0
- Beta-alanine metabolism: 2, 1
- Oxidative Phosphorylation: 2, 12
- Arabinose metabolism: 2, 1
- Cyanoamino acid metabolism: 2, 3
- Glycerolipid Metabolism: 1, 1
- Taurine Metabolism: 1, 1
- Purine and Pyrimidine Biosynthesis: 1, 1
- Arabinose Metabolism: 1, 1
- Glycine, serine and threonine metabolism: 1, 1
- Other Amino Acid Metabolism: 1, 1
- Asparagine metabolism: 1, 5
- Methane metabolism: 1, 3
- Pantothenate and CoA biosynthesis: 1, 1
- Ubiquinone and other terpenoid-quinone biosynthesis: 1, 7
- beta-Alanine metabolism: 1, 1
- BI: 1, 1
- Glycine and Serine Metabolism: 1, 1
- Valine, Leucine, and Isoleucine Metabolism: 1, 1
- Pyruvate Metabolism: 1, 2
- Glycerophospholipid metabolism: 1, 1
- Starch and Sucrose Metabolism: 1, 1
- Xylose Metabolism: 1, 1
- Threonine and Lysine Metabolism: 1, 1

Biomass reaction Biomass production, nitrogen limited: 0.004 dTMP_C10H15N2O8P + 0.231 L-glutamine_C5H10N2O3 + 0.963 1,3-beta-D-glucan + 0.231 L-glutamate_C5H9NO4 + 0.044 L-cysteine_C3H7NO2S + 0.04 GMP_C10H14N5O8P + 0.04 AMP_C10H14N5O7P + 0.039 CMP_C9H14N3O8P + 0.204 L-lysine_C6H14N2O2 + 0.044 L-methionine_C5H11NO2S + 0.118 L-proline_C5H9NO2 + 0.092 L-phenylalanine_C9H11NO2 + 0.994 mannan_C6H10O5 + 0.004 dAMP_C10H14N5O6P + 0.153 L-aspartate_C4H7NO4 + 0.153 L-asparagine_C4H8N2O3 + 0.098 L-arginine_C6H14N4O2 + 0.02 sulfate_H2O4S + 0.252 L-alanine_C3H7NO2 + 0.085 alpha,alpha-trehalose_C12H22O11 + 0.16 L-threonine_C4H9NO3 + 0.052 UMP_C9H13N2O9P + 0.028 L-tryptophan_C11H12N2O2 + 0.071 L-histidine_C6H9N3O2 + 0.225 L-serine_C3H7NO3 + lipids + 0.003 dCMP_C9H14N3O7P + 0.667 glycogen_C24H42O21 + 0.142 L-isoleucine_C6H13NO2 + 0.278 glycine_C2H5NO2 + 59.276 ATP_C10H16N5O13P3 + 0.207 L-leucine_C6H13NO2 + 0.068 L-tyrosine_C9H11NO3 + 0.18657 L-valine_C5H11NO2 + 0.003 dGMP_C10H14N5O7P => biomass + 59.305 phosphate_H3O4P + 59.276 ADP_C10H15N5O10P2

Biomass reaction Model-specific reaction, used to group lipid formation for biomass production (nitrogen limited): 0.000302 phosphatidylserine_C8H12NO10PR2 + 8.3e-05 phosphatidylethanolamines_C7H12NO8PR2 + 7.5e-05 inositol-mannose-P-inositol-P-P-ceramide + 0.001656 1-phosphatidyl-1D-myo-inositols_C11H17O13PR2 + 9e-06 inositol-mannose-P-inositol-P-D-ceramide + 0.003618 triglycerides_C6H5O6R3 + 1.5e-05 zymosterol_C27H44O + 0.00166 phosphatidylcholines_C10H19NO8PR2 + 4.6e-05 4,4-dimethylzymosterol_C29H48O + 6.8e-05 fecosterol_C28H46O + 0.000723 acyl acids + 6.2e-05 episterol_C28H46O + 0.000167 ergosta-5,7,22,24(28)-tetraen-3beta-ol_C28H42O + 0.005155 ergosterol_C28H44O + 0.004632 ergosterol ester_C29H43O2R + 7.4e-05 lanosterol_C30H50O => lipids